MNXR166889: reaction in the MetaNetX namespace

Reaction: an N-acylsphinganine (MNXM1364529) + H2O (WATER) = a fatty acid (MNXM1371144) + sphinganine (MNXM733692)
Not balanced or not checked.
Compounds:
- an N-acylsphinganine (MNXM1364529; chebi:31488), C19H38NO3*, charge 0, SMILES [*]C(=O)N[C@@H](CO)[C@H](O)CCCCCCCCCCCCCCC
- H2O (WATER; mnx:WATER), H2O, charge 0, SMILES [H]O[H]
- a fatty acid (MNXM1371144; chebi:28868), CO2*, charge -1, SMILES [*]C(=O)[O-]
- sphinganine (MNXM733692; chebi:57817), C18H40NO2, charge 1, SMILES CCCCCCCCCCCCCCC[C@@H](O)[C@@H]([NH3+])CO

The same reaction in each source database:
- Rhea 33551: an N-acylsphinganine + H2O = sphinganine + a fatty acid
